adenine and adenosine salvage I

Source: MetaCyc pathway diagram

Identifier: P121-PWY

Processes:
1. adenosine + phosphate <=> adenine + α-D-ribose-1-phosphate
   catalysed by: DeoD; Pnp; PpnP
2. adenine + PRPP => diphosphate + AMP
   catalysed by: YML022W; adenine-guanine phosphoribosyltransferase; adenine phosphoribosyltransferase
